Tetrahydrofolate biosynthesis in Enterobacteria phage T4 (Bacteriophage T4)

Class: Cofactor biosynthesis

Sub-pathway: 5,6,7,8-tetrahydrofolate from 7,8-dihydrofolate
Step 1 of 1: Dihydrofolate reductase, gene frd, UniProt P04382, EC 1.5.1.3
  (6S)-5,6,7,8-tetrahydrofolate + NADP(+) = 7,8-dihydrofolate + NADPH + H(+) [RHEA:15009]
  Function: Key enzyme in folate metabolism. Catalyzes an essential reaction for de novo glycine and purine synthesis, and for DNA precursor synthesis (By similarity).
